imidazole acetol-phosphate (cpd00930) in ModelSEED biochemistry

formula C6H8N2O5P, charge -1, mass 219.0; SMILES O=C(COP(=O)([O-])[O-])Cc1c[nH]c[nH+]1; InChIKey YCFFMSOLUMRAMD-UHFFFAOYSA-M

Synonyms: 3-(1H-imidazol-4-yl)-2-oxopropyl phosphate; 3-(Imidazol-4-yl)-2-oxopropyl phosphate; 3-(imidazol-4-yl)-2-oxopropyl phosphate; 3-(imidazol-4-yl)-2-oxopropyl phosphate dianion; Imidazole-acetol phosphate; imidazole acetol-P; imidazole-acetol- phosphate; imidazole-acetol-phosphate

KEGG C01267; MetaCyc IMIDAZOLE-ACETOL-P; ChEBI 57766; BiGG imacp

Formed in:
- 2-Oxoglutarate + L-histidinol-phosphate <=> L-Glutamate + imidazole acetol-phosphate (rxn02320, EC 2.6.1.9)
- D-erythro-imidazol-glycerol-phosphate => H2O + imidazole acetol-phosphate (rxn02473, EC 4.2.1.19)
- episterol ester, yeast-specific <=> H2O + imidazole acetol-phosphate (rxn30136)
- Glutamine + phosphoribulosylformimino-AICAR-phosphate => H2O + L-Glutamate + imidazole acetol-phosphate + AICAR (rxn33998, EC 2.4.2.-, 4.2.1.19)
Consumed in:
- L-Glutamate + imidazole acetol-phosphate <=> 2-Oxoglutarate + Histidonol Phosphate (rxn33999, EC 2.6.1.9)